MNXR130296: reaction in the MetaNetX namespace

Reaction: 2-Deoxy-D-glucose + NADP(+) = H(+) + 2-deoxy-D-glucono-1,5-lactone + NADPH
Mass and charge balanced.
EC numbers: 1.1.1.179 (D-xylose 1-dehydrogenase (NADP(+), D-xylono-1,5-lactone-forming)); 1.3.1.20 (trans-1,2-dihydrobenzene-1,2-diol dehydrogenase)

The same reaction in each source database:
- SABIO-RK 11182: NADP+ + 2-Deoxy-D-glucose = H+ + NADPH + 2-Deoxy-D-glucono-1,5-lactone
